Steps of a mouse lipid pathway (LIPID MAPS):

Start: 3-ketosphinganine [3-dehydrosphinganine] (C18H37NO2), LMSP01020002, formed by Sptlc1, Sptlc2
1. 3-ketosphinganine => Sphinganine (C18H39NO2), LMSP01020001; enzyme: Fvt1
2. Sphinganine => Dihydroceramide [N-acyl-sphinganine], LMSP02020000; enzyme: Lass1, Lass2, Lass3, Lass4, Lass5, Lass6
3. Dihydroceramide => Ceramide [N-acyl-sphing-4-enine], LMSP02010000; enzyme: Degs1, Degs2
4. Ceramide => Sphingosine [Sphing-4-enine] (C18H37NO2), LMSP01010001; enzyme: Asah1
5. Sphingosine => Sphingosine-1-phosphate [Sphing-4-enine-1-phosphate] (C18H38NO5P), LMSP01050001; enzyme: Sphk1, Sphk2

Name of this entry: Biosynthesis of Sphingosine-1-phosphate.